# hexokinase
KEGG ortholog K00844
Symbol: HK
EC: 2.7.1.1

## Reactions catalysed
  ATP + D-Glucose <=> ADP + D-Glucose 6-phosphate (R00299)
  ATP + D-Fructose <=> ADP + D-Fructose 6-phosphate (R00760)
  ATP + D-Fructose <=> ADP + beta-D-Fructose 6-phosphate (R00867)
  ATP + D-Mannose <=> ADP + D-Mannose 6-phosphate (R01326)
  ATP + beta-D-Glucose <=> ADP + beta-D-Glucose 6-phosphate (R01600)
  ATP + alpha-D-Glucose <=> ADP + alpha-D-Glucose 6-phosphate (R01786)
  ATP + D-Glucosamine <=> ADP + D-Glucosamine 6-phosphate (R01961)
  ATP + beta-D-Fructose <=> ADP + beta-D-Fructose 6-phosphate (R03920)

## Pathways
  Glycolysis / Gluconeogenesis (map00010)
  Fructose and mannose metabolism (map00051)
  Galactose metabolism (map00052)
  Starch and sucrose metabolism (map00500)
  Amino sugar and nucleotide sugar metabolism (map00520)
  Streptomycin biosynthesis (map00521)
  Neomycin, kanamycin and gentamicin biosynthesis (map00524)
  Metabolic pathways (map01100)
  Biosynthesis of secondary metabolites (map01110)
  Microbial metabolism in diverse environments (map01120)
  Carbon metabolism (map01200)
  Biosynthesis of nucleotide sugars (map01250)
  HIF-1 signaling pathway (map04066)
  Insulin signaling pathway (map04910)
  Type II diabetes mellitus (map04930)
  Carbohydrate digestion and absorption (map04973)
  Shigellosis (map05131)
  Central carbon metabolism in cancer (map05230)

## Modules
  Glycolysis (Embden-Meyerhof pathway), glucose => pyruvate (M00001)
  UDP-Glc biosynthesis, Glc => UDP-Glc (M00549)
  GDP-Man biosynthesis, Man => GDP-Man (M01015)

## Diseases
  Charcot-Marie-Tooth disease (H00264)
  Retinitis pigmentosa (H00527)
  Anemia due to disorders of glycolytic enzymes (H00664)
  Neurodevelopmental disorder with structural brain abnormalities (H02470)
  Congenital nonspherocytic hemolytic anemia (H02999)

## Functional classification
  KEGG Orthology (KO) > Brite Hierarchies > Protein families: genetic information processing > Membrane trafficking
  Enzymes > 2. Transferases > 2.7  Transferring phosphorus-containing groups > 2.7.1  Phosphotransferases with an alcohol group as acceptor > 2.7.1.1  hexokinase
  Membrane trafficking > Autophagy > Mitophagy > Other mitophagy associated  proteins

## Genes in model organisms
  Homo sapiens (human): HK1, HK2, HK3, HKDC1
  Mus musculus (house mouse): Hk1, Hk2, Hk3, Hkdc1
  Drosophila melanogaster (fruit fly): Hex-A, Hex-t2, Hex-t1, Hex-C
  Caenorhabditis elegans (nematode): hxk-1
  Saccharomyces cerevisiae (budding yeast): GLK1, EMI2, HXK1, HXK2, NGK1
  Arabidopsis thaliana (thale cress): HXK3, HKL1, HXK2, ATHXK4, HXK1, HKL3
  Rattus norvegicus (rat): Hkdc1, Hk1, Hk2, Hk3
  Danio rerio (zebrafish): hkdc1, hk2, hk1
  Schizosaccharomyces pombe (fission yeast): hxk1, hxk2
  Oryza sativa japonica (Japanese rice): HXK10, HXK5, HXK3, HXK2, HXK4, HXK6, HXK1

## Cross-references
  GO: 0004396

## References
  Kawai S et al. Hypothesis: structures, evolution, and ancestor of glucose kinases in the hexokinase family. J Biosci Bioeng 99:320-30 (2005) doi:10.1263/jbb.99.320
  Nishi S et al. Human hexokinase: sequences of amino- and carboxyl-terminal halves are homologous. Biochem Biophys Res Commun 157:937-43 (1988) PMID:3207429
